SUFU
Type: protein
Organism: Homo sapiens
Identifier: Q9UMX1
Protein name: Suppressor of fused homolog

Curated causal relations that act on it:
- FBXW11 (F-box/WD repeat-containing protein 11) up-regulates SUFU by binding.
  Evidence (PMID 10564661; Homo sapiens, prostate gland cancer cell, melanoma cell, glioblastoma cell): We found that in vitro-translated 35s- labeled slimb indeed specifically bound to su(fu) in the gst pull-down assay. In our functional gli reporter assay, slimb alone did not alter gli-induced reporter expression;however, when cotransfected with hsu(fu), slimb significantly potentiated the inhibitory effect of su(fu) on gli activity.
- MTSS1 (Protein MTSS 1) up-regulates SUFU by binding.
  Evidence (PMID 15545630; Homo sapiens, skin): We found that in vitro translated gli1 and sufu bind to gst-mim, but not gst-mim?N399 Or gst columns (fig. 4f). Indicative of the importance of the mim/gli complex interactions, the mim?N399 Mutant that fails to interact with gli and sufu showed a markedly reduced capacity to potentiate gli-dependent transcription (fig. 4g). Although these results indicate that a mim/gli/sufu complex is important for mim-mediated transcriptional potentiation
- SUFU (Suppressor of fused homolog) up-regulates SUFU by binding.
  Evidence (PMID 10564661; Homo sapiens, prostate gland cancer cell, melanoma cell, glioblastoma cell): Hsu(fu) associated with itself / homo- or heterodimers of hsu(fu) might function to bring together other effector proteins
- NEK2 (Serine/threonine-protein kinase Nek2) up-regulates the activity of SUFU by phosphorylation.
  Evidence (PMID 27297360; Homo sapiens): Intriguingly, Nek2A is found to stabilize SuFu at least partly depending on its kinase activity, thereby triggering phosphorylation of the SuFu protein. Nek2A phosphorylates and stabilizes SuFu: A new strategy of Gli2/Hedgehog signaling regulatory mechanism.
- PRKACA (cAMP-dependent protein kinase catalytic subunit alpha) stabilizes SUFU by phosphorylation at Ser346 (RAPSRKDsLESDSST), Ser342 (LAHDRAPsRKDSLES).
  Evidence (PMID 21317289; Homo sapiens): We report that Sufu is phosphorylated at Ser-342 and Ser-346 by GSK3? and cAMP-dependent protein kinase A (PKA), respectively, and phosphorylation at this dual site stabilizes Sufu against Shh signaling-induced degradation
  Evidence (PMID 21317289; Homo sapiens): We report that Sufu is phosphorylated at Ser-342 and Ser-346 by GSK3? and cAMP-dependent protein kinase A (PKA), respectively, and phosphorylation at this dual site stabilizes Sufu against Shh signaling-induced degradation.
- PRKACA (cAMP-dependent protein kinase catalytic subunit alpha) up-regulates SUFU by phosphorylation at Ser342 (LAHDRAPsRKDSLES), Ser346 (RAPSRKDsLESDSST).
  Evidence (PMID 23337587; Homo sapiens): Interestingly, sufu stability is regulated via dual phosphorylation at ser342/ser346 by pka and gsk3, and blocking sufu phosphorylation either by mutating ser346 to ala or by treating cultured cells with pka inhibitors attenuates sufu ciliary accumulation, whereas phospho-mimetic forms of sufu exhibits increased ciliary localization
  Evidence (PMID 21317289; Homo sapiens): We report that Sufu is phosphorylated at Ser-342 and Ser-346 by GSK3? and cAMP-dependent protein kinase A (PKA), respectively, and phosphorylation at this dual site stabilizes Sufu against Shh signaling-induced degradation
- SMO (Protein smoothened) down-regulates the activity of SUFU by binding.
  Evidence (PMID 22114142; Homo sapiens, fibroblast): In addition to activating g(i), smo signals through its c-terminal tail to inhibit suppressor of fused, resulting in stabilization and activation of the gli family of transcription factors, which execute a transcriptional response to so-called canonical hh signaling.
- FBXL17 (F-box/LRR-repeat protein 17) destabilizes SUFU by ubiquitination.
  Evidence (PMID 27234298): Here, we show that Fbxl17 (F-box and leucine-rich repeat protein 17) targets Sufu for proteolysis in the nucleus. The ubiquitylation of Sufu, mediated by Fbxl17, allows the release of Gli1 from Sufu for proper Hh signal transduction
- LNX1 (E3 ubiquitin-protein ligase LNX) down-regulates the quantity of SUFU by ubiquitination at Lys470 (SWPEKKLkVSILPDV), Lys59 (LQVTAIVkYWLGGPD).
  Evidence (PMID 33608498; Homo sapiens): Indeed, they target different lysine residues in the SuFu protein, as LNX1 ubiquitinates SuFu at K59 and K470, and SCF Fbxl17 acts at K257, while Itch ubiquitinates at K321 and K457. XREF_FIG, ectopic LNX1 expression reduced SuFu protein levels in HEK-293T cells, while shRNA mediated knockdown of LNX1 increased these levels.